Itaconate biosynthesis pathway in Ustilago maydis with a proposed acetate and formate assimilation
Ustilaginaceae Biocatalyst for Co-Metabolism of CO2-Derived Substrates toward Carbon-Neutral Itaconate Production. Lena Ullmann, et al. J Fungi (Basel). 2021 Feb;7(2):98. PMC7911105, F1

Itaconate biosynthesis pathway in Ustilago maydis with a proposed acetate and formate assimilation. Pyruvate is generated from glucose through glycolysis taking place in the cytoplasm. It enters the mitochondria, where it is converted to acetyl-CoA and forms citrate together with oxaloacetate during the TCA cycle. Citrate is dehydrated to cis-aconitate which is transported from the mitochondria into the cytosol via the mitochondrial tricarboxylate transporter Mtt1. In the cytosol, cis-aconitate is converted into itaconate via the intermediate trans-aconitate. Itaconate can be further converted to 2-hydroxyparaconate (2-HP) by Cyp3. 2-hydroxyparaconate might be converted to itatartarate (ITT) by Rdo1. Secretion of itaconate and possibly 2-hydroxyparaconate and itartarate into the medium is mediated by the major facilitator Itp1. Modified from [,]. Proposed acetate assimilation modified from [,]. Acetate enters the cell via passive diffusion and/or via putative acetate transporters [,,]. It serves as a substrate for the enzyme acetyl-CoA synthase (ACS) [], which converts acetate to acetyl-CoA in the cytosol []. Growth on acetate depends on peroxisomal activation to short acyl-CoAs including acetyl-CoA and its shuttling to the mitochondria via carnitine []. Proposed formate assimilation via formate dehydrogenases is known for methylotrophic microorganisms []. These enzymes are also present in U. maydis []. Indicated circle segments represent the number of carbon atoms per molecule. Blue circles indicate carbon derived from conventional glucose whereas green color indicates carbon possibly derived from CO2.
